MNXR103741: RE2865

Reaction: 4-hydroperoxy-H4-neuroprostane (MNXM163681) = 4-hydroxy-E4-neuroprostane (MNXM166383) + H2O (WATER)
Not balanced or not checked.
Compounds:
- 4-hydroperoxy-H4-neuroprostane (MNXM163681; biggM:CE6444), C22H31O6, charge -1, SMILES CC/C=C\C/C=C\CC=CC[C@@H]1C2CC(OO2)[C@H]1C=CC(CCC(=O)[O-])OO
- 4-hydroxy-E4-neuroprostane (MNXM166383; biggM:CE6452), C22H31O5, charge -1, SMILES CC/C=C\C/C=C\CC=CC[C@H]1C(O)CC(=O)[C@H]1C=C[C@@H](O)CCC(=O)[O-]
- H2O (WATER; mnx:WATER), H2O, charge 0, SMILES [H]O[H]

The same reaction in each source database:
- BiGG RE2865C (RE2865): H2O H2O + 4-hydroxy-E4-neuroprostane = 2 H+ + 4-hydroperoxy-H4-neuroprostane
